One subsystem of iECSF_1327, a genome-scale metabolic model of Escherichia coli SE15: 6 reactions and 9 genes.

1. Glutaminase, EC 6.3.5.2, 4.3.3.6, 6.3.5.5, 1.4.7.1, 6.3.5.4, 3.5.1.2, 6.3.4.2, 1.4.1.13, 3.5.1.38
   L-Glutamine + H2O -> L-Glutamate + Ammonium  (periplasm)
   Genes: ECSF_2759
   Rhea 15892, 15889; KEGG R00256; MetaNetX MNXR100030

2. Glutamine synthetase, EC 6.3.1.2
   ATP + L-Glutamate + Ammonium -> ADP + L-Glutamine + H+ + Phosphate  (cytosol)
   Genes: ECSF_3723
   Rhea 16172, 16171; KEGG R00253; MetaNetX MNXR100024

3. Glutaminase, EC 6.3.5.2, 4.3.3.6, 6.3.5.5, 1.4.7.1, 6.3.5.4, 3.5.1.2, 6.3.4.2, 1.4.1.13, 3.5.1.38
   L-Glutamine + H2O -> L-Glutamate + Ammonium  (cytosol)
   Genes: ECSF_1668 or ECSF_0448 or ECSF_1422
   Rhea 15892, 15889; KEGG R00256; MetaNetX MNXR100030

4. Glutamate Decarboxylase, EC 4.1.1.15
   L-Glutamate + H+ -> 4-Aminobutanoate + CO2  (cytosol)
   Genes: ECSF_1402
   Rhea 17787, 17785; KEGG R00261; MetaNetX MNXR95942

5. Glutamate dehydrogenase (NADP), EC 1.4.1.13, 1.4.1.3, 1.4.1.4
   L-Glutamate + H2O + NADP+ <-> 2-Oxoglutarate + H+ + NADPH + Ammonium  (cytosol)
   Genes: ECSF_1622
   Rhea 11613, 11614; KEGG R00248; MetaNetX MNXR100086

6. Glutamate synthase (NADPH), EC 1.4.1.13
   2-Oxoglutarate + L-Glutamine + H+ + NADPH -> 2 L-Glutamate + NADP+  (cytosol)
   Genes: ECSF_3044 and ECSF_3045
   Rhea 15503, 15501; KEGG R00114; MetaNetX MNXR100291

Genes: ECSF_3723, ECSF_1402, ECSF_1622, ECSF_1668, ECSF_0448, ECSF_1422, ECSF_2759, ECSF_3044, ECSF_3045

Subsystem: Glutamate Metabolism